Protoheme biosynthesis in Wolbachia pipientis wMel

Class: Porphyrin-containing compound metabolism

Sub-pathway: protoheme from protoporphyrin-IX
Step 1 of 1: Ferrochelatase, gene hemH (WD_1186), UniProt Q73FY6, EC 4.98.1.1
  heme b + 2 H(+) = protoporphyrin IX + Fe(2+) [RHEA:22584]
  Location: Cytoplasm
  Evidence for the pathway: by sequence model
